FBXO31 (Homo sapiens): relations recorded in Comparative Toxicogenomics Database
Gene-to-gene relations here were derived automatically, often by joining two papers through a shared chemical. They need not mean that one gene acts on the other.

FBXO31 has its expression controlled by NOG [PMID 27188386].
FBXO31 is affected by 2-methylcholine [PMID 21179406]; Arsenic [PMID 25304211]; CGP 52608 [PMID 28238834]; Vitamin E [PMID 19244175]; aflatoxin B1 [PMID 27153756]; all-trans-retinoic acid [PMID 33167477]; aristolochic acid A [PMID 33212167]; benzo[a]pyrene [PMID 20106945, 21632981]; benzo[e]pyrene [PMID 30157460]; cyclosporin A [PMID 25562108]; dorsomorphin [PMID 27188386]; doxorubicin [PMID 29803840]; ethyl methanesulfonate [PMID 23649840]; formaldehyde [PMID 20655997]; gold molecular entity [PMID 34973136]; lead(0) [PMID 31636367]; methapyrilene [PMID 30157460]; methyl methanesulfonate [PMID 23649840]; phenylmercury acetate [PMID 27188386]; quercetin [PMID 21632981]; sunitinib [PMID 31533062]; valproic acid [PMID 23179753, 29154799].
FBXO31 is in a complex with RORA.